Butanoate metabolism in Rhodotorula toruloides
Subsystem of rhto, a genome-scale metabolic model of Rhodotorula toruloides. It holds 10 reactions and 13 genes.

1. (R,R)-butanediol dehydrogenase, EC 1.1.1.4
   (R,R)-2,3-butanediol + NAD ⇌ (R)-acetoin + H+ + NADH  (cytoplasm)
   Genes: RHTO_04102
   Note: Included by getModelFromHomology

2. 2-aceto-2-hydroxybutanoate synthase, EC 2.2.1.6
   2-oxobutanoate + H+ + pyruvate → (S)-2-acetyl-2-hydroxybutanoate + carbon dioxide  (mitochondrion)
   Genes: (RHTO_03988 and RHTO_03298) or RHTO_03298
   Note: Included by getModelFromHomology

3. acetolactate synthase, EC 2.2.1.6
   H+ + 2 pyruvate → 2-acetyllactic acid + carbon dioxide  (mitochondrion)
   Genes: (RHTO_03988 and RHTO_03298) or RHTO_03298
   Note: Included by getModelFromHomology

4. acetyl-CoA C-acetyltransferase, EC 2.3.1.9
   2 acetyl-CoA → acetoacetyl-CoA + coenzyme A  (cytoplasm)
   Genes: RHTO_00476 or RHTO_02048 or RHTO_02848 or RHTO_07118
   Note: Included by getModelFromHomology

5. hydroxymethylglutaryl CoA synthase, EC 2.3.3.10
   acetoacetyl-CoA + acetyl-CoA + H2O → 3-hydroxy-3-methylglutaryl-CoA + coenzyme A + H+  (cytoplasm)
   Genes: RHTO_02305
   Note: Included by getModelFromHomology

6. acetyl-CoA C-acetyltransferase, EC 2.3.1.9
   2 acetyl-CoA → acetoacetyl-CoA + coenzyme A  (mitochondrion)
   Genes: RHTO_00476 or RHTO_02048 or RHTO_02848 or RHTO_07118
   Note: Included by getModelFromHomology

7. hydroxymethylglutaryl CoA synthase, EC 2.3.3.10
   acetoacetyl-CoA + acetyl-CoA + H2O → 3-hydroxy-3-methylglutaryl-CoA + coenzyme A + H+  (mitochondrion)
   Genes: RHTO_02305
   Note: Included by getModelFromHomology

8. 4-aminobutyrate transaminase, EC 2.6.1.19
   2-oxoglutarate + gamma-aminobutyrate → L-glutamate + succinic semialdehyde  (cytoplasm)
   Genes: RHTO_00202
   Note: Included by getModelFromHomology

9. glutamate decarboxylase, EC 4.1.1.15
   H+ + L-glutamate → carbon dioxide + gamma-aminobutyrate  (cytoplasm)
   Genes: RHTO_01440 or RHTO_03701
   Note: Included by getModelFromHomology

10. succinate-semialdehyde dehydrogenase (NADP), EC 1.2.1.16
   H2O + NADP(+) + succinic semialdehyde → 2 H+ + NADPH + succinate  (cytoplasm)
   Genes: RHTO_02062 or RHTO_04425
   Note: Included by getModelFromHomology